Reaction: 6-methyl-3-hydroxy-heptanoyl-ACP + NADP(+) = 6-methyl-3-oxo-heptanoyl-ACP + NADPH
Not balanced or not checked.
Compounds:
- 6-methyl-3-hydroxy-heptanoyl-ACP (MNXM1091999; biggM:6m3hhACP)
- NADP(+) (MNXM5; chebi:58349), C21H25N7O17P3, charge -3, SMILES NC(=O)C1=CC=C[N+]([C@@H]2O[C@H](COP(=O)([O-])OP(=O)([O-])OC[C@H]3O[C@@H](N4C=NC5=C4N=CN=C5N)[C@H](OP(=O)([O-])[O-])[C@@H]3O)[C@@H](O)[C@H]2O)=C1
- 6-methyl-3-oxo-heptanoyl-ACP (MNXM1092002; biggM:6m3ohACP)
- NADPH (MNXM738702; chebi:57783), C21H26N7O17P3, charge -4, SMILES NC(=O)C1=CN([C@@H]2O[C@H](COP(=O)([O-])OP(=O)([O-])OC[C@H]3O[C@@H](N4C=NC5=C4N=CN=C5N)[C@H](OP(=O)([O-])[O-])[C@@H]3O)[C@@H](O)[C@H]2O)C=CC1

The same reaction in each source database:
- BiGG: Nicotinamide adenine dinucleotide phosphate + 6-methyl-3-hydroxy-heptanoyl-ACP = H+ + Nicotinamide adenine dinucleotide phosphate - reduced + 6-methyl-3-oxo-heptanoyl-ACP

Names: 6-methyl-3-oxo-heptanoyl-ACP NADP oxidoreductase

Source identifiers: BiGG 6M3OHAO
MetaNetX MNXR154102
